Pathway: tricarboxylic acid cycle
Organism: Histophilus somni (strain 129Pt) (Haemophilus somnus)

Class: Carbohydrate metabolism

Sub-pathway: succinate from succinyl-CoA (ligase route)
Step 1 of 1: Succinate--CoA ligase [ADP-forming] subunit beta, gene sucC (HS_0957), UniProt Q0I3A8, EC 6.2.1.5
  succinyl-CoA + ADP + phosphate => succinate + ATP + CoA [RHEA:17661]
  succinyl-CoA + GDP + phosphate => GTP + succinate + CoA [RHEA:22120]
  Cofactors: Mg(2+)
  Evidence for the pathway: by sequence model
